RRAGC: pathway-derived functional interactions
Reactome functional interaction network. Organism: Homo sapiens.

RRAGC acts on [activation, same complex, same reaction, shared input] MLST8, MTOR, RPTOR.
RRAGC acts on [activation] DEPTOR, FKBP1A.
RRAGC inhibits (-) [inhibition, same complex, shared input] YWHAB.
RRAGC is acted on by [activation] CASTOR1, CASTOR2, FLCN, FNIP1, FNIP2, SAMTOR, SESN1, SESN2, TSC1, TSC2.
RRAGC is acted on by [catalysis] AKT1, PRKAA1, PRKAA2, PRKAB1, PRKAB2, PRKAG1, PRKAG2, PRKAG3.
RRAGC is acted on by [expression control] ATF3.
RRAGC is functionally linked, without direction, to [activation, catalysis, inhibition] EIF4E, EIF4EBP1, RPS6KB1.
RRAGC is functionally linked, without direction, to [activation, inhibition, same complex, same reaction, shared input] AKT1S1.
RRAGC is functionally linked, without direction, to [activation, inhibition] DEPDC5, ITFG2, KICS2, KPTN, MIOS, NPRL2, NPRL3, SEC13, SEH1L, SZT2, WDR24, WDR59.
RRAGC is functionally linked, without direction, to [catalysis, inhibition] MAF1.
RRAGC is functionally linked, without direction, to [same complex, same reaction, shared input] LAMTOR1, LAMTOR2, LAMTOR3, LAMTOR4, LAMTOR5, RHEB, RRAGA, RRAGB, SLC38A9.
RRAGC is functionally linked, without direction, to [same complex, shared input] ATG101, ATG13, RB1CC1, ULK1.
RRAGC is functionally linked, without direction, to [same complex] ATP6V0B, ATP6V0C, ATP6V0D1, ATP6V0D2, ATP6V0E1, ATP6V0E2, ATP6V1A, ATP6V1B1, ATP6V1B2, ATP6V1C1, ATP6V1C2, ATP6V1D, ATP6V1E1, ATP6V1E2, ATP6V1F, ATP6V1G1, ATP6V1G2, ATP6V1G3, ATP6V1H, TCIRG1.
RRAGC is functionally linked, without direction, to [same reaction] RRAGD.
RRAGC is inhibited by (-) [inhibition] SH3BP4.